MNXR206241: reaction in the MetaNetX namespace

Reaction: 1-Pentadecanoylglycerophosphocholine, Sn1-Lpc (15:0) (MNXM1560704) + R total 2 position (MNXM1563867) = Phosphatidylcholine (MNXM1564056) + H2O (WATER)
Not balanced or not checked.

The same reaction in each source database:
- VMH PCHOLN15_HSPLA2: Water + Phosphatidylcholine => h + R total 2 position + 1-Pentadecanoylglycerophosphocholine, Sn1-Lpc (15:0)
